Organism: Homo sapiens
Cofactors: Iron
EC: 1.13.11.19

## Reactions catalysed
Cysteamine + Oxygen => Hypotaurine

Enzyme or complex: 2-aminoethanethiol dioxygenase (ADO, UniProt Q96SZ5)